Pathway: L-methionine biosynthesis via de novo pathway
Organism: Caenorhabditis briggsae

Class: Amino-acid biosynthesis

Sub-pathway: L-methionine from L-homocysteine (MetH route)
Step 1 of 1: Probable methionine synthase, gene metr-1, UniProt A8XY95, EC 2.1.1.13
  (6S)-5-methyl-5,6,7,8-tetrahydrofolate + L-homocysteine = (6S)-5,6,7,8-tetrahydrofolate + L-methionine [RHEA:11172]
  Cofactors: methylcob(III)alamin, Zn(2+)
  Function: Catalyzes the transfer of a methyl group from methyl-cobalamin to homocysteine, yielding enzyme-bound cob(I)alamin and methionine. Subsequently, remethylates the cofactor using methyltetrahydrofolate (By similarity).
